One subsystem of Smallbone2013 - Yeast metabolic model with linlog rate law (BioModels BIOMD0000000471), a genome-scale metabolic model of Saccharomyces cerevisiae S288C: 7 reactions.
The model assigns no subsystems; reactions are grouped by the KEGG pathway of their KEGG reaction, so a group may be only a fragment of its pathway.

1. hydroxymethylglutaryl CoA synthase
   acetoacetyl-CoA + acetyl-CoA <=> 3-hydroxy-3-methylglutaryl-CoA + CoA  (cell)
   KEGG R01978

2. hydroxymethylglutaryl CoA reductase
   3-hydroxy-3-methylglutaryl-CoA + 2 NADPH <=> (R)-mevalonate + CoA + 2 NADP(+)  (cell)
   KEGG R02082

3. phosphomevalonate kinase
   (R)-5-phosphomevalonic acid + ATP <=> (R)-5-diphosphomevalonic acid + ADP  (cell)
   KEGG R03245

4. mevalonate pyrophoshate decarboxylase
   (R)-5-diphosphomevalonic acid + ATP <=> ADP + CO2 + isopentenyl diphosphate + phosphate  (cell)
   KEGG R01121

5. dimethylallyltranstransferase
   isopentenyl diphosphate + prenyl diphosphate <=> diphosphate + geranyl diphosphate  (cell)
   KEGG R01658

6. geranyltranstransferase
   geranyl diphosphate + isopentenyl diphosphate <=> farnesyl diphosphate + diphosphate  (cell)
   KEGG R02003

7. isopentenyl-diphosphate D-isomerase
   isopentenyl diphosphate <=> prenyl diphosphate  (cell)
   KEGG R01123

Subsystem: Terpenoid backbone biosynthesis